MNXR199280: 5,20-epoxytax-11-en-4alpha-ol,[reduced NADPH---hemoprotein reductase]:oxygen oxidoreductase (9alpha-hydroxylating)

Reaction: 4alpha,5beta-5,20-epoxytax-11-ene-4-ol + [Reduced NADPH---hemoprotein reductase] + O2 = 4alpha,5beta-5,20-epoxytax-11-ene-4,9-diol + [Oxidized NADPH---hemoprotein reductase] + H2O
Not balanced or not checked.
EC numbers: 1.14.14.185 (taxane 9alpha-hydroxylase)

The same reaction in each source database:
- KEGG R13290 (5,20-epoxytax-11-en-4alpha-ol,[reduced NADPH---hemoprotein reductase]:oxygen oxidoreductase (9alpha-hydroxylating)): 5,20-Epoxytax-11-en-4alpha-ol + [Reduced NADPH---hemoprotein reductase] + Oxygen <=> 5,20-Epoxytax-11-ene-4alpha,9alpha-diol + [Oxidized NADPH---hemoprotein reductase] + H2O
